Usp46 (MGI:MGI:1916977)
GO-CAM causal activity model. Organism: Mus musculus.

Annotated activities:
- Usp46 has deubiquitinase activity [direct assay: PMID 26811477]
- Usp46 acts causally upstream of or within behavioral fear response [mutant phenotype: PMID 22720038]
- Usp46 acts causally upstream of or within behavioral response to ethanol [mutant phenotype: PMID 23472206]
- Usp46 acts causally upstream of or within adult feeding behavior [mutant phenotype: PMID 23472206]
- Usp46 acts causally upstream of or within positive regulation of T cell receptor signaling pathway [sequence orthology: PMID 26811477]
- Usp46 acts causally upstream of or within righting reflex [mutant phenotype: PMID 23472206]
- Usp46 acts causally upstream of or within protein deubiquitination [direct assay: PMID 26811477]
Other statements:
- Usp46 (located in cytosol) [sequence orthology: PMID 26811477]
- Usp46 (located in nucleus) [sequence orthology: PMID 26811477]